TXLNB (Homo sapiens): relations recorded in Comparative Toxicogenomics Database
Gene-to-gene relations here were derived automatically, often by joining two papers through a shared chemical. They need not mean that one gene acts on the other.

TXLNB has its expression controlled by PIK3CA [PMID 20453058].
TXLNB has its state changed by AQP7 [PMID 11972053, 32406909]; AQP9 [PMID 11972053, 19341753, 32406909]; AS3MT [PMID 28537708, 32406909]; CTSL [PMID 23968587, 32406909]; GSTO1 [PMID 16930657, 32406909]; PNP [PMID 12928150, 19248796, 32406909]; SLCO1B1 [PMID 16479312, 32406909].
TXLNB is affected by Arsenic [PMID 25304211]; CGP 52608 [PMID 28238834]; Lactic Acid [PMID 30851411]; N-Nitrosopyrrolidine [PMID 32234424]; all-trans-retinoic acid [PMID 33167477]; arsenite(3-) [PMID 32406909]; benzo[a]pyrene [PMID 20064835, 22228805, 27901495, 32234424]; doxorubicin [PMID 29803840]; sodium arsenite [PMID 29301061]; sunitinib [PMID 31533062]; triclosan [PMID 30510588].
TXLNB is in a complex with G3BP1; RORA.